Selenocysteinyl-tRNA(Sec) biosynthesis in Xylella fastidiosa (strain M12)

Class: Aminoacyl-tRNA biosynthesis

Sub-pathway: L-seryl-tRNA(Sec) from L-serine and tRNA(Sec)
Step 1 of 1: Serine--tRNA ligase, gene serS (Xfasm12_1477), UniProt B0U3G5, EC 6.1.1.11
  tRNA(Ser) + L-serine + ATP = L-seryl-tRNA(Ser) + AMP + diphosphate + H(+) [RHEA:12292]
  tRNA(Sec) + L-serine + ATP = L-seryl-tRNA(Sec) + AMP + diphosphate + H(+) [RHEA:42580]
  Location: Cytoplasm
  Evidence for the pathway: by sequence model
